TGFB1 stimulated profibrotic epithelial signaling to pericytes during fibrotic kidney injury
Transforming Growth Factor β-1 Stimulates Profibrotic Epithelial Signaling to Activate Pericyte-Myofibroblast Transition in Obstructive Kidney Fibrosis. Ching-Fang Wu, et al. Am J Pathol. 2013 Jan;182(1):118-131. PMC3538028, F7

Schematic of TGF-β1 stimulated profibrotic epithelial signaling to pericytes during fibrotic kidney injury. Fibrotic injury induced TGF-β1 production of tubular epithelial cells. TGF-β1 then induced G2/M cell cycle arrest and profibrotic phenotype through up-regulation of p21 and activation of the JNK pathway, respectively. TGF-β1 and PDGF subsequently stimulated pericyte-myofibroblast transition through differentiation and proliferation, respectively.

Automatic matches of the figure's words to Homo sapiens gene names (unchecked): TGFB1, PDGFC, MAPK9, PDGFA, MAPK8, MAPK10, TGFB3, PDGFD, PDGFB, TGFB2
